# mmu-miR-1951

Organism: Mus musculus
Source: miRTarBase
Content: experimentally tested microRNA to target interactions; genes are those of the organism named

Weak evidence from HITS-CLIP, PMID 21258322 (1):
- Lars2 (leucyl-tRNA synthetase, mitochondrial)

Weak evidence from HITS-CLIP, PMID 23142080 (1):
Nebl

Weak evidence from HITS-CLIP, PMID 23597149 (1):
- Iffo2 (intermediate filament family orphan 2)

Weak evidence from HITS-CLIP, PMID 25083871 (1):
Sorcs1
